Organism: Arabidopsis thaliana
Source: PlantGSEA

Genes (4):
TPS10, AT3G25810, TPS-CIN, TPS03

Gene set: MONOTERPENE_BIOSYNTHESIS
monoterpene biosynthesis
Collection: other
